Xanthohumol (cpd15123) in ModelSEED biochemistry

formula C21H22O5, charge 0, mass 354.0; SMILES COc1cc(O)c(CC=C(C)C)c(O)c1C(=O)/C=C/c1ccc(O)cc1; InChIKey ORXQGKIUCDPEAJ-YRNVUSSQSA-N

Synonyms: (2E)-1-[2,4-dihydroxy-6-methoxy-3-(3-methylbut-2-en-1-yl)phenyl]-3-(4-hydroxyphenyl)prop-2-en-1-one; (E)-1-[2,4-dihydroxy-6-methoxy-3-(3-methylbut-2-enyl)phenyl]-3-(4-hydroxyphenyl)prop-2-en-1-one; 2',4,4'-trihydroxy-6'-methoxy-3-prenylchalcone; 3-hydroxy-6-[(2E)-3-(4-hydroxyphenyl)prop-2-enoyl]-5-methoxy-2-(3-methylbut-2-en-1-yl)phenolate

KEGG C16417; MetaCyc CPD-7119; ChEBI 134289

Formed in:
- S-Adenosyl-L-methionine + Desmethylxanthohumol <=> S-Adenosyl-homocysteine + H+ + Xanthohumol (rxn24462, EC 2.1.1.-, 2.1.1.338)
Consumed in:
- Xanthohumol => Desmethylxanthohumol (rxn07794, EC 2.1.1.-)
- S-Adenosyl-L-methionine + Xanthohumol <=> S-Adenosyl-homocysteine + H+ + 4'-O-methylxanthohumol (rxn41969)
- S-Adenosyl-L-methionine + Xanthohumol <=> S-Adenosyl-homocysteine + H+ + (2E)-1-[2-hydroxy-4,6-dimethoxy-3-(3-methylbut-2-en-1-yl)phenyl]-3-(4-hydroxyphenyl)prop-2-en-1-one (rxn42157, EC 2.1.1.339)